Text mining of the figure suggests these Homo sapiens genes: PTEN, GRB2, PDK1, SRD5A2, AR

Caption: Pathway enrichment analysis and protein–protein interaction among active components and common targets in prostate cancer. The solid arrow represents a relatively clear functional pathway, while the dashed arrow indicates an indirect functional relationship, a potential connection, or a functional pathway that has not been fully elucidated yet. The circle represents a small-molecular compound, and the end of the straight line or the dashed line implies the blocking of this reaction. The proteins corresponding to the red five-pointed stars are those encoded by the genes PIK3CA, CTNNB1, TP53, CCND1, AR, and KLK3 (the intersection target genes between the active ingredients of C. alatavicus and prostate cancer diseases). PIK3CA is one of the genes encoding the PI3K protein. CTNNB1 encodes the β-catenin protein. TP53 encodes the P53 protein. CCND1 encodes the Cyclin protein. The AR gene encodes the AR protein. KLK3 encodes PSA (prostate-specific antigen)
Paper: Network Pharmacology and Molecular Dynamics Identified Potential Androgen Receptor-Targeted Metabolites in Crocus alatavicus. Zhen Ding, et al. Int J Mol Sci. 2025 Apr;26(8). PMC12027412, F9
Pathway figure: Pathway enrichment analysis and protein–protein interaction among active components and common targets in prostate cancer
